Possible Homo sapiens genes, matched automatically to the figure's text: TNF, BCR, CD40, ATF2, E2F1, JMY, HDAC9, FAS, PERP, BAX, GML, STAG1, SCO2, PCNA, PIAS1, PTEN, GSK3B, WT1, BRCA1, HIF1A, MDM2, CTNNB1, MDM4, PML

Caption: Eribulin combined with irinotecan inhibits DNA replication and induces TP53 pathway genes. (A) Clustering analysis of RNA-sequencing data (ES-4 xenografts) and trends over time for DNA replication and direct p53 effector gene clusters for each treatment group. (B) Ingenuity pathway analysis for TP53-related genes after combination treatment. Red color indicates significant upregulation of the gene relative to control samples.
Paper: Evaluation of Eribulin Combined with Irinotecan for Treatment of Pediatric Cancer Xenografts. Andrew J. Robles, et al. Clin Cancer Res. ;26(12):3012-3023. PMC7299830, F3
Pathway figure: Eribulin combined with irinotecan inhibits DNA replication and induces TP53 pathway genes
